Ibuprofen
Botryllus schlosseri, Comparative Toxicogenomics Database, MeSH D007052

Effects on cell and tissue processes:
- Ibuprofen results in increased apoptotic DNA fragmentation, in Hemocytes (PMID 24657722)
- Ibuprofen results in decreased lysosomal membrane organization, in Hemocytes (PMID 24657722)
- Ibuprofen results in decreased phagocytosis, in Hemocytes (PMID 24657722)
